Reaction: H2O + Sialyl-alpha-(2,6)-lactose <-> Lactose + N-Acetylneuraminate (SABIO-RK)
MetaNetX Reaction: MNXR131738

Homo sapiens: exo-alpha-sialidase (EC 3.2.1.18). Source: Human placental sialidase: further purification and characterization (PMID 3360767).
  Sialyl-alpha-(2,6)-lactose + H2O => N-Acetylneuraminate + Lactose; tissue placenta; pH 4.5, 37 °C; Km(Sialyl-alpha-(2,6)-lactose) 0.00181 M, concentration(Sialyl-alpha-(2,6)-lactose) 0.0007 to 0.002 M
Homo sapiens: exo-alpha-sialidase (EC 3.2.1.18). Source: Human placental sialidase: partial purification and characterization (PMID 3654592).
  Sialyl-alpha-(2,6)-lactose + H2O => Lactose + N-Acetylneuraminate; tissue placenta; rate law Michaelis-Menten; pH 4.5, 37 °C; concentration(Sialyl-alpha-(2,6)-lactose) 0.0007 to 0.002 M, Km(Sialyl-alpha-(2,6)-lactose) 0.00181 M
Homo sapiens: exo-alpha-sialidase (EC 3.2.1.18). Source: Partial characterization and studies of fibroblast and leucocyte neuraminidase activities towards sialyloligosaccharides in adult sialidosis and mucolipidosis II and III (PMID 7317438).
  Sialyl-alpha-(2,6)-lactose + H2O => N-Acetylneuraminate + Lactose; tissue fibroblast; pH 4, 37 °C; Vmax 1.544e-08 mol s^-1 g^-1, concentration(unknown compound) 1 to 2 mg/ml, Km(Sialyl-alpha-(2,6)-lactose) 0.00125 M, concentration(Sialyl-alpha-(2,6)-lactose) 0.0004 to 0.0007 M
  Sialyl-alpha-(2,6)-lactose + H2O => Lactose + N-Acetylneuraminate; tissue leukocyte; pH 3.8, 37 °C; concentration(Sialyl-alpha-(2,6)-lactose) 0.0004 to 0.0007 M, Km(Sialyl-alpha-(2,6)-lactose) 0.00294 M, Vmax 2.083e-09 mol s^-1 g^-1, concentration(unknown compound) 1 to 4 mg/ml
Influenza A virus: exo-alpha-sialidase (EC 3.2.1.18). Source: Hemagglutinin-neuraminidase balance confers respiratory-droplet transmissibility of the pandemic H1N1 influenza virus in ferrets (PMID 21825167).
  Sialyl-alpha-(2,6)-lactose + H2O => N-Acetylneuraminate + Lactose; rate law Michaelis-Menten; recombinant; pH 6, 37 °C; Km(Sialyl-alpha-(2,6)-lactose) 0.003452 M, concentration(Sialyl-alpha-(2,6)-lactose) 0 to 0.0115 M
Influenza A virus: exo-alpha-sialidase (EC 3.2.1.18), C5MU95. Source: Hemagglutinin-neuraminidase balance confers respiratory-droplet transmissibility of the pandemic H1N1 influenza virus in ferrets (PMID 21825167).
  Sialyl-alpha-(2,6)-lactose + H2O => N-Acetylneuraminate + Lactose; rate law Michaelis-Menten; recombinant; pH 6, 37 °C; concentration(Sialyl-alpha-(2,6)-lactose) 0 to 0.0115 M, Km(Sialyl-alpha-(2,6)-lactose) 0.006112 M
Influenza A virus: exo-alpha-sialidase (EC 3.2.1.18), C5MUD5. Source: Hemagglutinin-neuraminidase balance confers respiratory-droplet transmissibility of the pandemic H1N1 influenza virus in ferrets (PMID 21825167).
  H2O + Sialyl-alpha-(2,6)-lactose => Lactose + N-Acetylneuraminate; rate law Michaelis-Menten; recombinant; pH 6, 37 °C; Km(Sialyl-alpha-(2,6)-lactose) 0.003642 M, concentration(Sialyl-alpha-(2,6)-lactose) 0 to 0.0115 M
Influenza A virus: exo-alpha-sialidase (EC 3.2.1.18), NA (E9KMR3). Source: Hemagglutinin-neuraminidase balance confers respiratory-droplet transmissibility of the pandemic H1N1 influenza virus in ferrets (PMID 21825167).
  H2O + Sialyl-alpha-(2,6)-lactose => Lactose + N-Acetylneuraminate; rate law Michaelis-Menten; recombinant; pH 6, 37 °C; Km(Sialyl-alpha-(2,6)-lactose) 0.001466 M, concentration(Sialyl-alpha-(2,6)-lactose) 0 to 0.0115 M
Influenza A virus: exo-alpha-sialidase (EC 3.2.1.18), NA (P03468). Source: Hemagglutinin-neuraminidase balance confers respiratory-droplet transmissibility of the pandemic H1N1 influenza virus in ferrets (PMID 21825167).
  H2O + Sialyl-alpha-(2,6)-lactose => N-Acetylneuraminate + Lactose; rate law Michaelis-Menten; recombinant; pH 6, 37 °C; concentration(Sialyl-alpha-(2,6)-lactose) 0 to 0.0115 M, Km(Sialyl-alpha-(2,6)-lactose) 0.001076 M
Streptococcus pneumoniae: exo-alpha-sialidase (EC 3.2.1.18), nanA (P62575). Source: Three Streptococcus pneumoniae sialidases: three different products (PMID 21244006).
  H2O + Sialyl-alpha-(2,6)-lactose => Lactose + N-Acetylneuraminate; pH 7, 22 °C; Km(Sialyl-alpha-(2,6)-lactose) 0.00217 ± 0.00014 M, kcat 15.28 ± 0.455 s^-1